Reaction: H2O + Octanoyl-CoA <-> Coenzyme A + Octanoate (SABIO-RK)

Arthrobacter sp.: 4-hydroxybenzoyl-CoA thioesterase (EC 3.1.2.23), fcbC (Q04416). Source: Characterization of the 4-hydroxybenzoyl-coenzyme A thioesterase from Arthrobacter sp. strain SU (PMID 12732540).
  - H2O + Octanoyl-CoA => Coenzyme A + Octanoate; rate law Michaelis-Menten; recombinant; pH 7.5, 25 °C; kcat 0.00073 s^-1
Homo sapiens: Thiolester hydrolases (EC 3.1.2), ACOT13 (Q9NPJ3). Source: Crystal structure of human thioesterase superfamily member 2 (PMID 16934754).
  - H2O + Octanoyl-CoA => Octanoate + Coenzyme A; tissue brain; rate law Michaelis-Menten; recombinant; pH 7.5, 25 °C; concentration(Octanoyl-CoA) 8e-06 M, Km(Octanoyl-CoA) 2.6e-05 ± 3e-06 M, kcat/Km(Octanoyl-CoA) 180 M^-1 s^-1, kcat 0.0047 ± 0.0001 s^-1
Homo sapiens: palmitoyl-CoA hydrolase (EC 3.1.2.2), ACOT7 (O00154). Source: Purification, molecular cloning, and genomic organization of human brain long-chain acyl-CoA hydrolase (PMID 10578051).
  - H2O + Octanoyl-CoA => Octanoate + Coenzyme A; tissue brain; rate law Michaelis-Menten; pH 7.4, 30 °C; Vmax 0.004483 katal g^-1, concentration(unknown compound) 1.8e-05 mg/ml, concentration(Octanoyl-CoA) 0 to 5e-05 M, Km(Octanoyl-CoA) 1.42e-05 M
Homo sapiens: palmitoyl-CoA hydrolase (EC 3.1.2.2), THEM4 (Q5T1C6). Source: The Akt C-terminal modulator protein is an acyl-CoA thioesterase of the Hotdog-Fold family (PMID 19453107).
  - H2O + Octanoyl-CoA => Coenzyme A + Octanoate
  values for mutant delta39 C-terminal His6-tag, pH 7.5, 25.0 °C: Km(Octanoyl-CoA) 8.3e-06 M, kcat(Octanoyl-CoA) 2.4 s^-1, kcat/Km(Octanoyl-CoA) 2.9e+05 M^-1 s^-1
Homo sapiens: acyl-CoA hydrolase (EC 3.1.2.20), ACOT13 (Q9NPJ3). Source: The mechanisms of human hotdog-fold thioesterase 2 (hTHEM2) substrate recognition and catalysis illuminated by a structure and function based analysis (PMID 19170545).
  - Octanoyl-CoA + H2O => Octanoate + Coenzyme A; rate law Michaelis-Menten; recombinant; pH 7.5, 25 °C; kcat 0.0047 ± 0.0001 s^-1, Km(Octanoyl-CoA) 2.6e-05 ± 3e-06 M, kcat/Km(Octanoyl-CoA) 180 M^-1 s^-1
Mus musculus: palmitoyl-CoA hydrolase (EC 3.1.2.2), Acot5 (Q6Q2Z6). Source: Molecular cloning and characterization of two mouse peroxisome proliferator-activated receptor alpha (PPARalpha)-regulated peroxisomal acyl-CoA thioesterases (PMID 15007068).
  - Octanoyl-CoA + H2O => Coenzyme A + Octanoate; tissue liver; recombinant; pH 7.4; concentration(Octanoyl-CoA) 0 to 2.5e-05 M, Km(Octanoyl-CoA) 7.7e-06 M, Vmax 1.233e-05 mol s^-1 g^-1
Mus musculus: palmitoyl-CoA hydrolase (EC 3.1.2.2), Acot3 (Q9QYR7). Source: Molecular cloning and characterization of two mouse peroxisome proliferator-activated receptor alpha (PPARalpha)-regulated peroxisomal acyl-CoA thioesterases (PMID 15007068).
  - Octanoyl-CoA + H2O => Coenzyme A + Octanoate; tissue liver; recombinant; pH 7.4; concentration(Octanoyl-CoA) 0 to 2.5e-05 M, Km(Octanoyl-CoA) 4.62e-05 M, Vmax 3.833e-06 mol s^-1 g^-1
Rhodotorula aurantiaca: palmitoyl-CoA hydrolase (EC 3.1.2.2). Source: Influence of moderate temperatures on myristoyl-CoA metabolism and acyl-CoA thioesterase activity in the psychrophilic antarctic yeast Rhodotorula aurantiaca (PMID 11279019).
  - Octanoyl-CoA + H2O => Coenzyme A + Octanoate; rate law Michaelis-Menten; pH 7.2, 25 °C; kcat/Km(Octanoyl-CoA) 1e+06 M^-1 s^-1, concentration(Octanoyl-CoA) 1e-05 to 0.00015 M, Km(Octanoyl-CoA) 0.000118 ± 1.5e-05 M, kcat 159 ± 25 s^-1